a 2,3-di-O-phytanyl-sn-glycerophospholipid + AH2 + 2 S-adenosyl-L-methionine = a macrocyclic archaeaol phospholipid + 2 5'-deoxyadenosine + 2 L-methionine + A + 2 H(+)
Rhea reaction RHEA:74687

Left side:
- a 2,3-di-O-phytanyl-sn-glycerophospholipid [a 2,3-di-O-phytanyl-sn-glycerophospholipid(1−)]: CHEBI:194024; formula C43H87O6PR, charge -1; SMILES [1*]OP(=O)([O-])OC[C@H](COCC[C@H](C)CCC[C@H](C)CCC[C@H](C)CCCC(C)C)OCC[C@H](C)CCC[C@H](C)CCC[C@H](C)CCCC(C)C
- AH2 [hydrogen donor]: CHEBI:17499; formula H2R, charge 0; SMILES [H]*[H]
- 2 x S-adenosyl-L-methionine [S-adenosyl-L-methionine zwitterion]: CHEBI:59789; formula C15H23N6O5S, charge 1; SMILES C[S+](CC[C@H]([NH3+])C(=O)[O-])C[C@H]1O[C@@H](n2cnc3c(N)ncnc32)[C@H](O)[C@@H]1O
Right side:
- a macrocyclic archaeaol phospholipid [a macrocyclic archaeaol phospholipid(1−)]: CHEBI:194023; formula C43H85O6PR, charge -1; SMILES [1*]OP(=O)([O-])OC[C@@H]1COCC[C@H](C)CCC[C@H](C)CCC[C@H](C)CCCC(C)CCC(C)CCC[C@@H](C)CCC[C@@H](C)CCC[C@@H](C)CCO1
- A [hydrogen acceptor]: CHEBI:13193; formula R, charge 0; SMILES *
- 2 x 5'-deoxyadenosine: CHEBI:17319; formula C10H13N5O3, charge 0; SMILES C[C@H]1O[C@@H](n2cnc3c(N)ncnc32)[C@H](O)[C@@H]1O
- 2 x L-methionine [L-methionine zwitterion]: CHEBI:57844; formula C5H11NO2S, charge 0; SMILES CSCC[C@H]([NH3+])C(=O)[O-]
- 2 x H(+) [hydron]: CHEBI:15378; formula H, charge 1; SMILES [H+]
Reaction SMILES (left to right): [1*]OP(=O)([O-])OC[C@H](COCC[C@H](C)CCC[C@H](C)CCC[C@H](C)CCCC(C)C)OCC[C@H](C)CCC[C@H](C)CCC[C@H](C)CCCC(C)C.[H]*[H].C[S+](CC[C@H]([NH3+])C(=O)[O-])C[C@H]1O[C@@H](N2C=NC3=C2N=CN=C3N)[C@H](O)[C@@H]1O.C[S+](CC[C@H]([NH3+])C(=O)[O-])C[C@H]1O[C@@H](N2C=NC3=C2N=CN=C3N)[C@H](O)[C@@H]1O>>[1*]OP(=O)([O-])OC[C@@H]1COCC[C@H](C)CCC[C@H](C)CCC[C@H](C)CCCC(C)CCC(C)CCC[C@@H](C)CCC[C@@H](C)CCC[C@@H](C)CCO1.C[C@H]1O[C@@H](N2C=NC3=C(N)N=CN=C32)[C@H](O)[C@@H]1O.C[C@H]1O[C@@H](N2C=NC3=C(N)N=CN=C32)[C@H](O)[C@@H]1O.CSCC[C@H]([NH3+])C(=O)[O-].CSCC[C@H]([NH3+])C(=O)[O-].*.[H+].[H+]
Status: approved, chemically balanced.
Cross-references: MetaCyc RXN-23585
General form of 2 reaction(s):
- archaetidylglycerol + AH2 + 2 S-adenosyl-L-methionine = macrocyclic archaetidylglycerol + 2 5'-deoxyadenosine + 2 L-methionine + A + 2 H(+) (RHEA:74531)
- archaeol + AH2 + 2 S-adenosyl-L-methionine = macrocyclic archaeol + 2 5'-deoxyadenosine + 2 L-methionine + A + 2 H(+) (RHEA:74675)

Literature: PMID:35318330, PMID:35882349
